Rotenone (part 2 of 7)
Homo sapiens, Comparative Toxicogenomics Database, MeSH D012402

Rotenone results in decreased cleavage of protein:
- OPA1 (PMID 35505273)

Rotenone affects the localization of protein mutant form:
- SNCA (PMID 19628769)

Rotenone results in decreased ubiquitination of protein modified form:
- SNCA (PMID 33157086)

Rotenone results in increased oxidation of protein:
- TXN2 (PMID 17018646)

Interactions in context:
- [7-ketocholesterol co-treated with Rotenone] results in decreased expression of ABCG5 mRNA (PMID 23454145)
- [Stigmasterol co-treated with Rotenone] results in decreased expression of ABCG5 mRNA (PMID 23454145)
- [7-ketocholesterol co-treated with Rotenone] results in decreased expression of ABCG8 mRNA (PMID 23454145)
- [Stigmasterol co-treated with Rotenone] results in decreased expression of ABCG8 mRNA (PMID 23454145)
- [7-ketocholesterol co-treated with Rotenone] results in decreased expression of ACAT1 mRNA (PMID 23454145)
- [Stigmasterol co-treated with Rotenone] results in decreased expression of ACAT1 mRNA (PMID 23454145)
- Rotenone inhibits the reaction [TNFSF11 protein results in increased expression of ACP5 mRNA] (PMID 19900598)
- Rotenone inhibits the reaction [Aldosterone results in increased expression of ACTA2 mRNA] (PMID 17596522)
- Rotenone inhibits the reaction [Aldosterone results in increased expression of ACTA2 protein] (PMID 17596522)
- Rotenone inhibits the reaction [Glucose promotes the reaction [AGT protein results in increased phosphorylation of JAK2 protein]] (PMID 15677497)
- Selegiline inhibits the reaction [Rotenone affects the localization of AIFM1 protein] (PMID 12880480)
- 1,3-dihydro-1-(1-((4-(6-phenyl-1H-imidazo(4,5-g)quinoxalin-7-yl)phenyl)methyl)-4-piperidinyl)-2H-benzimidazol-2-one inhibits the reaction [Bibenzyls inhibits the reaction [Rotenone results in decreased phosphorylation of AKT1 protein]] (PMID 28245986)
- Bibenzyls inhibits the reaction [Rotenone results in decreased phosphorylation of AKT1 protein] (PMID 28245986)
- FBXO22 protein inhibits the reaction [Rotenone results in decreased phosphorylation of AKT1 protein] (PMID 34182063)
- PARK7 protein affects the reaction [Bibenzyls inhibits the reaction [Rotenone results in decreased phosphorylation of AKT1 protein]] (PMID 28245986)
- PHLPP1 protein affects the reaction [Rotenone results in decreased phosphorylation of AKT1 protein] (PMID 34182063)
- PHLPP1 protein inhibits the reaction [FBXO22 protein inhibits the reaction [Rotenone results in decreased phosphorylation of AKT1 protein]] (PMID 34182063)
- [PSME4 protein affects the susceptibility to Rotenone] which results in decreased expression of AKT1S1 mRNA (PMID 32368861)
- ALDH2 protein inhibits the reaction [Rotenone results in increased abundance of 4-hydroxy-2-nonenal] (PMID 25263579)
- ALDH2 protein inhibits the reaction [Rotenone results in increased activity of CASP3 protein] (PMID 25263579)
- ALDH2 protein inhibits the reaction [Rotenone results in increased activity of CASP9 protein] (PMID 25263579)
- ALDH2 protein inhibits the reaction [Rotenone results in increased expression of BAX protein] (PMID 25263579)
- [PSME4 protein affects the susceptibility to Rotenone] which results in increased expression of API5 mRNA (PMID 32368861)
- Adenosine Triphosphate inhibits the reaction [Rotenone results in decreased secretion of APP protein modified form] (PMID 22906069)
- Phosphoenolpyruvate inhibits the reaction [Rotenone results in decreased secretion of APP protein modified form] (PMID 22906069)
- Rotenone inhibits the reaction [Adenosine Triphosphate results in increased secretion of APP protein modified form] (PMID 22906069)
- geraniol inhibits the reaction [Rotenone results in increased expression of ATF4 protein] (PMID 30141137)
- MIR384 mRNA promotes the reaction [Rotenone results in increased phosphorylation of ATF4 protein] (PMID 26864693)
- geraniol inhibits the reaction [Rotenone results in increased expression of ATF6 protein] (PMID 30141137)
- geraniol inhibits the reaction [Rotenone results in decreased expression of ATG12 protein] (PMID 30141137)
- ATG5 protein affects the reaction [Sirolimus inhibits the reaction [Rotenone results in increased cleavage of PARP1 protein]] (PMID 19682553)
- ATG5 protein affects the susceptibility to Rotenone (PMID 18032788)
- geraniol inhibits the reaction [Rotenone results in decreased expression of ATG5 protein] (PMID 30141137)
- polydatin inhibits the reaction [Rotenone results in decreased expression of ATG5 protein] (PMID 31926197)
- geraniol inhibits the reaction [Rotenone results in decreased expression of ATG7 protein] (PMID 30141137)
- ATP13A2 protein results in decreased susceptibility to Rotenone (PMID 22847264)
- Rifampin inhibits the reaction [Rotenone results in decreased expression of ATP6V0A1 mRNA] (PMID 31648047)
- [Rotenone co-treated with Rifampin] results in increased expression of ATP6V0A1 protein (PMID 31648047)
- Rotenone inhibits the reaction [Rifampin results in increased expression of ATP6V0A1 protein] (PMID 31648047)
- ATP6V0D1 protein affects the reaction [Rifampin inhibits the reaction [Rotenone results in increased lipidation of MAP1LC3B protein]] (PMID 31648047)
- Rotenone inhibits the reaction [Oxygen deficiency results in increased expression of BACE1 mRNA] (PMID 19196431)
- Tacrolimus inhibits the reaction [Rotenone results in decreased phosphorylation of BAD protein] (PMID 15280438)
- [BAG5 protein binds to and results in increased degradation of PARK7 protein] which results in increased susceptibility to Rotenone (PMID 28348719)
- BAG5 protein inhibits the reaction [PARK7 protein results in decreased susceptibility to Rotenone] (PMID 28348719)
- BAG5 protein inhibits the reaction [Rotenone affects the localization of PARK7 protein] (PMID 28348719)
- baicalin affects the reaction [Rotenone results in increased expression of BAX mRNA] (PMID 36446982)
- baicalin inhibits the reaction [Rotenone results in increased expression of BAX protein] (PMID 36446982)
- FBXO22 protein inhibits the reaction [Rotenone results in increased expression of BAX protein] (PMID 34182063)
- GAPDH protein polymorphism promotes the reaction [Rotenone results in increased expression of BAX protein] (PMID 29886133)
- N-(1,3-benzodioxol-5-ylmethyl)-2,6-dichlorobenzamide inhibits the reaction [Rotenone results in increased expression of BAX protein] (PMID 25263579)
- PHLPP1 protein inhibits the reaction [FBXO22 protein inhibits the reaction [Rotenone results in increased expression of BAX protein]] (PMID 34182063)
- PQQ Cofactor inhibits the reaction [Rotenone affects the expression of BAX protein] (PMID 24755484)
- PQQ Cofactor inhibits the reaction [Rotenone results in increased expression of BAX protein] (PMID 26276080)
- Ranitidine inhibits the reaction [Rotenone results in increased expression of BAX protein] (PMID 19723537)
- Resveratrol inhibits the reaction [Rotenone results in increased expression of BAX mRNA] (PMID 25991017)
- Resveratrol inhibits the reaction [Rotenone results in increased expression of BAX protein] (PMID 25991017)
- Tranexamic Acid inhibits the reaction [Rotenone results in increased expression of BAX protein] (PMID 19539006)
- baicalin affects the reaction [Rotenone results in decreased expression of BCL2 mRNA] (PMID 36446982)
- baicalin inhibits the reaction [Rotenone results in decreased expression of BCL2 protein] (PMID 36446982)
- BCL2 protein results in decreased susceptibility to Rotenone (PMID 12730627)
- FBXO22 protein inhibits the reaction [Rotenone results in decreased expression of BCL2 protein] (PMID 34182063)
- [GAPDH protein polymorphism co-treated with Rotenone] results in decreased expression of BCL2 protein (PMID 29886133)
- PHLPP1 protein inhibits the reaction [FBXO22 protein inhibits the reaction [Rotenone results in decreased expression of BCL2 protein]] (PMID 34182063)
- PK 11195 inhibits the reaction [BCL2 protein results in decreased susceptibility to Rotenone] (PMID 12730627)
- PQQ Cofactor inhibits the reaction [Rotenone affects the expression of BCL2 protein] (PMID 24755484)
- PQQ Cofactor inhibits the reaction [Rotenone results in decreased expression of BCL2 protein] (PMID 26276080)
- Ranitidine inhibits the reaction [Rotenone results in decreased expression of BCL2 protein] (PMID 19723537)
- Resveratrol inhibits the reaction [Rotenone results in decreased expression of BCL2 mRNA] (PMID 25991017)
- Resveratrol inhibits the reaction [Rotenone results in decreased expression of BCL2 protein] (PMID 25991017)
- Tranexamic Acid inhibits the reaction [Rotenone results in decreased expression of BCL2 protein] (PMID 19539006)
- 1,2-Dihydroxybenzene-3,5-Disulfonic Acid Disodium Salt inhibits the reaction [Rotenone results in increased expression of BECN1 protein] (PMID 18032788)
- BECN1 protein affects the reaction [Resveratrol inhibits the reaction [Rotenone results in increased cleavage of PARP1 protein]] (PMID 21778691)
- BECN1 protein affects the susceptibility to Rotenone (PMID 18032788)
- SOD2 protein inhibits the reaction [Rotenone results in increased expression of BECN1 protein] (PMID 18032788)
- [Rotenone co-treated with Thenoyltrifluoroacetone] inhibits the reaction [Oxygen deficiency results in increased expression of BIRC3 mRNA] (PMID 17671207)
- Melatonin affects the reaction [Rotenone affects the phosphorylation of BMI1 protein] (PMID 33157086)
- Rotenone promotes the reaction [BMI1 protein modified form binds to BMI1 protein modified form] (PMID 33157086)
- Rotenone results in increased expression of and affects the localization of BUB1B protein (PMID 17697112)
- [lipopolysaccharide, Escherichia coli O111 B4 co-treated with Rotenone] results in increased expression of CASP1 mRNA (PMID 30927257)
- [lipopolysaccharide, Escherichia coli O111 B4 co-treated with Rotenone] results in increased expression of CASP1 protein (PMID 30927257)
- MIR22 mRNA inhibits the reaction [[lipopolysaccharide, Escherichia coli O111 B4 co-treated with Rotenone] results in increased expression of CASP1 protein] (PMID 30927257)
- 3-Hydroxybutyric Acid inhibits the reaction [Rotenone results in increased activity of CASP3 protein] (PMID 16917840)
- Ascorbic Acid inhibits the reaction [[chromium hexavalent ion co-treated with Rotenone] results in increased activity of CASP3 protein] (PMID 24732427)
- Ascorbic Acid inhibits the reaction [Rotenone results in increased activity of CASP3 protein] (PMID 24732427)
- baicalin affects the reaction [Rotenone results in decreased activity of CASP3 protein] (PMID 36446982)
- [chromium hexavalent ion co-treated with Rotenone] results in increased activity of CASP3 protein (PMID 24732427)
- CSNK2A1 protein affects the reaction [Rotenone results in increased cleavage of CASP3 protein] (PMID 37156403)
- FBXO22 protein inhibits the reaction [Rotenone results in increased cleavage of CASP3 protein] (PMID 34182063)
- FUNDC1 protein affects the reaction [Rotenone results in increased cleavage of CASP3 protein] (PMID 32001317)
- Hydrogen Peroxide promotes the reaction [Rotenone results in increased activity of CASP3 protein] (PMID 12177198)
- kaempferol inhibits the reaction [Rotenone results in increased cleavage of CASP3 protein] (PMID 20594614)
- MIR384 mRNA promotes the reaction [Rotenone results in increased activity of CASP3 protein] (PMID 26864693)
- MT1B protein inhibits the reaction [Rotenone results in increased activity of CASP3 protein] (PMID 16402917)
- MT2A protein inhibits the reaction [Rotenone results in increased activity of CASP3 protein] (PMID 16402917)
- N-(1,3-benzodioxol-5-ylmethyl)-2,6-dichlorobenzamide inhibits the reaction [Rotenone results in increased activity of CASP3 protein] (PMID 25263579)
- ND1 gene mutant form inhibits the reaction [Rotenone results in increased activity of CASP3 protein] (PMID 29991444)
- PGAM5 protein affects the reaction [Rotenone results in increased cleavage of CASP3 protein] (PMID 37156403)
- PHLPP1 protein inhibits the reaction [FBXO22 protein inhibits the reaction [Rotenone results in increased cleavage of CASP3 protein]] (PMID 34182063)
- PINK1 protein affects the reaction [Rotenone results in increased cleavage of CASP3 protein] (PMID 32001317)
- Ranitidine inhibits the reaction [Rotenone results in increased cleavage of and results in increased activity of CASP3 protein] (PMID 19723537)
- Resveratrol inhibits the reaction [Rotenone results in increased cleavage of CASP3 protein] (PMID 21778691)
- ropinirole inhibits the reaction [Rotenone results in increased cleavage of CASP3 protein] (PMID 18242171)
- Rotenone inhibits the reaction [evodiamine results in increased cleavage of CASP3 protein] (PMID 34808100)
- Rotenone inhibits the reaction [TNF protein results in increased cleavage of CASP3 protein] (PMID 10973919)
- Rotenone results in increased cleavage of and results in increased activity of CASP3 protein (PMID 19539006, 19723537)
- Sirolimus inhibits the reaction [Rotenone results in increased cleavage of CASP3 protein] (PMID 19682553)
- SNCA protein promotes the reaction [Rotenone results in increased secretion of CASP3 protein] (PMID 26963176)
- Tranexamic Acid inhibits the reaction [Rotenone results in increased cleavage of and results in increased activity of CASP3 protein] (PMID 19539006)
- PSME4 protein promotes the reaction [Rotenone results in increased expression of CASP5 mRNA] (PMID 32368861)
- MT1B protein inhibits the reaction [Rotenone results in increased activity of CASP7 protein] (PMID 16402917)
- MT2A protein inhibits the reaction [Rotenone results in increased activity of CASP7 protein] (PMID 16402917)
- 3-Hydroxybutyric Acid inhibits the reaction [Rotenone results in increased activity of CASP9 protein] (PMID 16917840)
- kaempferol inhibits the reaction [Rotenone results in increased cleavage of CASP9 protein] (PMID 20594614)
- N-(1,3-benzodioxol-5-ylmethyl)-2,6-dichlorobenzamide inhibits the reaction [Rotenone results in increased activity of CASP9 protein] (PMID 25263579)
- Ranitidine inhibits the reaction [Rotenone results in increased cleavage of CASP9 protein] (PMID 19723537)
- ropinirole inhibits the reaction [Rotenone results in increased cleavage of CASP9 protein] (PMID 18242171)
- Tranexamic Acid inhibits the reaction [Rotenone results in increased cleavage of CASP9 protein] (PMID 19539006)
- fraxetin inhibits the reaction [Rotenone results in increased expression of and results in increased activity of CAT protein] (PMID 15904944)
- myricetin inhibits the reaction [Rotenone results in increased activity of CAT protein] (PMID 15904944)
- Rotenone results in increased expression of and results in increased activity of CAT protein (PMID 15904944)
- [PSME4 protein affects the susceptibility to Rotenone] which results in decreased expression of CCDC200 mRNA (PMID 32368861)
- Rotenone inhibits the reaction [Estradiol results in increased expression of CCND1 mRNA] (PMID 15897899)
- Rotenone inhibits the reaction [[Oxygen deficiency results in increased abundance of Reactive Oxygen Species] which results in increased expression of CD36 mRNA] (PMID 19640849)
- PARK7 protein inhibits the reaction [Rotenone results in increased expression of CD68 protein] (PMID 29649621)
- [PSME4 protein affects the susceptibility to Rotenone] which results in decreased expression of CDC14B mRNA (PMID 32368861)
- Rotenone inhibits the reaction [Aldosterone results in decreased expression of CDH1 mRNA] (PMID 17596522)
- Rotenone inhibits the reaction [Aldosterone results in decreased expression of CDH1 protein] (PMID 17596522)
- [PSME4 protein affects the susceptibility to Rotenone] which results in decreased expression of CDKN1A mRNA (PMID 32368861)
- Rotenone inhibits the reaction [Oxygen deficiency results in increased expression of CDKN1A mRNA] (PMID 19091749)
- Rotenone inhibits the reaction [FN1 protein modified form results in increased expression of CHUK protein modified form] (PMID 17395008)
- Rotenone inhibits the reaction [CNTF protein results in increased phosphorylation of and results in increased activity of JAK1 protein] (PMID 15748169)
- Rotenone inhibits the reaction [CNTF protein results in increased phosphorylation of and results in increased activity of JAK2 protein] (PMID 15748169)
- Rotenone inhibits the reaction [CNTF protein results in increased phosphorylation of and results in increased activity of STAT1 protein] (PMID 15748169)
- Rotenone inhibits the reaction [CNTF protein results in increased phosphorylation of and results in increased activity of STAT3 protein] (PMID 15748169)
- Rotenone inhibits the reaction [CNTF results in increased phosphorylation of STAT1 protein] (PMID 19635391)
- Rotenone inhibits the reaction [CNTF results in increased phosphorylation of STAT3 protein] (PMID 19635391)
- Rotenone promotes the reaction [Nitrofurantoin inhibits the reaction [CNTF protein results in increased phosphorylation of and results in increased activity of STAT1 protein]] (PMID 15748169)
- Rotenone promotes the reaction [Nitrofurantoin inhibits the reaction [CNTF protein results in increased phosphorylation of and results in increased activity of STAT3 protein]] (PMID 15748169)
- Thioctic Acid inhibits the reaction [Rotenone inhibits the reaction [CNTF results in increased phosphorylation of STAT1 protein]] (PMID 19635391)
- Thioctic Acid inhibits the reaction [Rotenone inhibits the reaction [CNTF results in increased phosphorylation of STAT3 protein]] (PMID 19635391)
- Thioctic Acid inhibits the reaction [Rotenone results in decreased activity of CNTF protein] (PMID 19635391)
- [1,2-bis(2-aminophenoxy)ethane N,N,N',N'-tetraacetic acid acetoxymethyl ester co-treated with Egtazic Acid] inhibits the reaction [COL6A3 gene mutant form results in increased susceptibility to Rotenone] (PMID 18435905)
- 1,2-bis(2-aminophenoxy)ethane N,N,N',N'-tetraacetic acid acetoxymethyl ester inhibits the reaction [COL6A3 gene mutant form results in increased susceptibility to Rotenone] (PMID 18435905)
- COL6A3 gene mutant form results in increased susceptibility to Rotenone (PMID 18435905)
- [Cyclosporine co-treated with 1,2-bis(2-aminophenoxy)ethane N,N,N',N'-tetraacetic acid acetoxymethyl ester co-treated with Egtazic Acid] inhibits the reaction [COL6A3 gene mutant form results in increased susceptibility to Rotenone] (PMID 18435905)
- Cyclosporine inhibits the reaction [COL6A3 gene mutant form results in increased susceptibility to Rotenone] (PMID 18435905)
- Thapsigargin promotes the reaction [COL6A3 gene mutant form results in increased susceptibility to Rotenone] (PMID 18435905)
- [Rosiglitazone co-treated with Rotenone] results in increased expression of COX1 protein (PMID 24374061)
- CRTC3 protein affects the reaction [Rotenone results in increased expression of COX4I1 mRNA] (PMID 21536665)
- CRTC3 protein affects the reaction [Rotenone results in increased expression of COX4I1 protein] (PMID 21536665)
- [PSME4 protein affects the susceptibility to Rotenone] which results in decreased expression of CREB1 mRNA (PMID 32368861)
- CRTC3 protein affects the reaction [Rotenone results in increased expression of HSPE1 mRNA] (PMID 21536665)
- CRTC3 protein affects the reaction [Rotenone results in increased expression of HSPE1 protein] (PMID 21536665)
- CRTC3 protein affects the reaction [Rotenone results in increased expression of PPARGC1A mRNA] (PMID 21536665)
- CSNK2A1 protein affects the reaction [Rotenone results in decreased expression of FUNDC1 protein] (PMID 37156403)
- CSNK2A1 protein affects the reaction [Rotenone results in increased expression of DNM1L protein] (PMID 37156403)
- CSNK2A1 protein affects the reaction [Rotenone results in increased expression of PGAM5 protein] (PMID 37156403)
- CSNK2A1 protein affects the reaction [Rotenone results in increased expression of PINK1 protein] (PMID 37156403)
- CSNK2A1 protein affects the reaction [Rotenone results in increased expression of PRKN protein] (PMID 37156403)
- CSNK2A1 protein affects the reaction [Rotenone results in increased lipidation of MAP1LC3B protein] (PMID 37156403)
- Rotenone inhibits the reaction [acetylleucyl-leucyl-norleucinal results in increased expression of CXCL8 mRNA] (PMID 12208513)
- Rotenone inhibits the reaction [benzyloxycarbonylleucyl-leucyl-leucine aldehyde results in increased expression of CXCL8 mRNA] (PMID 12208513)
- Rotenone inhibits the reaction [lactacystin results in increased expression of CXCL8 mRNA] (PMID 12208513)
- Rotenone inhibits the reaction [MG 262 results in increased expression of CXCL8 mRNA] (PMID 12208513)
- Rotenone inhibits the reaction [Particulate Matter results in increased expression of CXCL8 mRNA] (PMID 28724416)
- Rotenone inhibits the reaction [TNF protein results in increased expression of CXCL8 mRNA] (PMID 24316229)
- Rotenone promotes the reaction [dalcetrapib results in increased expression of CYP11B1 mRNA] (PMID 25617244)
- Rotenone inhibits the reaction [anacetrapib results in increased expression of CYP11B2 mRNA] (PMID 25617244)
- Rotenone inhibits the reaction [torcetrapib results in increased expression of CYP11B2 mRNA] (PMID 25617244)
- geraniol inhibits the reaction [Rotenone results in increased expression of DDIT3 protein] (PMID 30141137)
- MIR384 mRNA promotes the reaction [Rotenone results in increased expression of DDIT3 protein] (PMID 26864693)
- DFFB protein affects the susceptibility to Rotenone (PMID 17239993)
- PQQ Cofactor inhibits the reaction [Rotenone results in increased expression of DIABLO protein] (PMID 26276080)
- 4,5,6,7-tetrabromobenzotriazole inhibits the reaction [Rotenone results in increased expression of DNM1L protein] (PMID 37156403)
- DNM1L protein affects the reaction [Rotenone affects the localization of PINK1 protein] (PMID 32001317)
- DNM1L protein affects the reaction [Rotenone affects the localization of PRKN protein] (PMID 32001317)
- Melatonin inhibits the reaction [Rotenone results in increased expression of DNM1L protein] (PMID 29183837)
- PQQ Cofactor inhibits the reaction [Rotenone affects the localization of DNM1L protein] (PMID 30240821)
- PQQ Cofactor inhibits the reaction [Rotenone results in decreased expression of DNM1L mRNA] (PMID 30240821)
- Rotenone inhibits the reaction [evodiamine results in increased phosphorylation of DNM1L protein] (PMID 34808100)
- Rotenone results in increased expression of and results in increased phosphorylation of DNM1L protein (PMID 28071871)
- DPP3 protein results in decreased susceptibility to Rotenone (PMID 17360324)
- Rotenone inhibits the reaction [Acrolein results in increased expression of EDN1 protein] (PMID 22928487)
- Acetylcysteine inhibits the reaction [[EGF co-treated with Colforsin co-treated with Rotenone] results in increased expression of HSPD1 mRNA] (PMID 32092105)
- Acetylcysteine inhibits the reaction [[EGF co-treated with Colforsin co-treated with Rotenone] results in increased expression of SOD1 mRNA] (PMID 32092105)
- Acetylcysteine inhibits the reaction [[EGF co-treated with Colforsin co-treated with Rotenone] results in increased expression of SOD1 protein] (PMID 32092105)
- Acetylcysteine inhibits the reaction [[EGF co-treated with Colforsin co-treated with Rotenone] results in increased expression of SOD2 mRNA] (PMID 32092105)
- Acetylcysteine inhibits the reaction [[EGF co-treated with Colforsin co-treated with Rotenone] results in increased expression of SOD2 protein] (PMID 32092105)
- [EGF co-treated with Colforsin co-treated with Rotenone] results in increased expression of HSPD1 mRNA (PMID 32092105)
- [EGF co-treated with Colforsin co-treated with Rotenone] results in increased expression of SOD1 mRNA (PMID 32092105)
- [EGF co-treated with Colforsin co-treated with Rotenone] results in increased expression of SOD1 protein (PMID 32092105)
- [EGF co-treated with Colforsin co-treated with Rotenone] results in increased expression of SOD2 mRNA (PMID 32092105)
- [EGF co-treated with Colforsin co-treated with Rotenone] results in increased expression of SOD2 protein (PMID 32092105)
- geraniol inhibits the reaction [Rotenone results in increased expression of EIF2AK3 protein] (PMID 30141137)
- PTPN1 protein affects the reaction [Rotenone results in increased phosphorylation of EIF2AK3 protein] (PMID 28359145)
- geraniol inhibits the reaction [Rotenone results in increased expression of EIF2S1 protein] (PMID 30141137)
- PTPN1 protein affects the reaction [Rotenone results in increased phosphorylation of EIF2S1 protein] (PMID 28359145)
- ERCC6 protein affects the susceptibility to Rotenone (PMID 25136123)
- geraniol inhibits the reaction [Rotenone results in increased expression of ERN1 protein] (PMID 30141137)
- MIR384 mRNA promotes the reaction [Rotenone results in increased phosphorylation of ERN1 protein] (PMID 26864693)
- Rotenone binds to and results in decreased activity of ESR1 protein (PMID 25752796)
- Rotenone inhibits the reaction [Estradiol results in increased activity of ESR1 protein] (PMID 30818834)
- Rotenone binds to and results in decreased activity of ESR2 protein (PMID 25752796)
- Rotenone inhibits the reaction [Estradiol results in increased activity of ESR2 protein] (PMID 30818834)
- Rotenone inhibits the reaction [PPARGC1A protein results in increased activity of ESRRA protein] (PMID 30818834)
- Rotenone inhibits the reaction [XCT790 results in decreased activity of ESRRA protein] (PMID 30818834)
- FBXO22 protein inhibits the reaction [Rotenone results in decreased phosphorylation of MTOR protein] (PMID 34182063)
- PHLPP1 protein inhibits the reaction [FBXO22 protein inhibits the reaction [Rotenone results in decreased phosphorylation of MTOR protein]] (PMID 34182063)
- FMC1 protein promotes the reaction [Rotenone results in increased expression of PARP1 protein modified form] (PMID 29371327)
- Rotenone inhibits the reaction [FN1 protein modified form results in increased expression of and results in increased secretion of MMP13 protein] (PMID 17395008)
- Rotenone inhibits the reaction [FN1 protein modified form results in increased expression of MAPK8 protein modified form] (PMID 17395008)
- Rotenone inhibits the reaction [FN1 protein modified form results in increased expression of MAPK9 protein modified form] (PMID 17395008)
- Rotenone inhibits the reaction [FN1 protein modified form results in increased expression of NFKBIA protein modified form] (PMID 17395008)
- Rotenone inhibits the reaction [FN1 protein modified form results in increased expression of RELA protein modified form] (PMID 17395008)
- Rotenone inhibits the reaction [FN1 protein modified form results in increased phosphorylation of MAPK1 protein] (PMID 17395008)
- Rotenone inhibits the reaction [FN1 protein modified form results in increased phosphorylation of MAPK3 protein] (PMID 17395008)
- Rotenone inhibits the reaction [Glucose results in increased secretion of FN1 protein] (PMID 15086456)
- Rotenone inhibits the reaction [TNFSF11 protein results in increased expression of FOS mRNA] (PMID 19900598)
- Rotenone inhibits the reaction [TNFSF11 protein results in increased expression of FOS protein] (PMID 19900598)
- [benzyloxycarbonylleucyl-leucyl-leucine aldehyde co-treated with Rotenone] results in increased expression of FUNDC1 protein (PMID 32001317)
- benzyloxycarbonylleucyl-leucyl-leucine aldehyde inhibits the reaction [Rotenone results in decreased expression of FUNDC1 protein] (PMID 32001317, 37156403)
- Chloroquine inhibits the reaction [Rotenone results in decreased expression of FUNDC1 protein] (PMID 32001317, 37156403)
- GAPDH protein polymorphism promotes the reaction [Rotenone promotes the reaction [GAPDH protein binds to GAPDH protein]] (PMID 29886133)
- GAPDH protein polymorphism promotes the reaction [Rotenone results in increased expression of and results in decreased activity of GAPDH protein] (PMID 29886133)
- GAPDH protein polymorphism promotes the reaction [Rotenone results in increased expression of TP53 protein] (PMID 29886133)
- Rotenone promotes the reaction [GAPDH protein binds to GAPDH protein] (PMID 29886133)
- Rotenone results in increased expression of and results in decreased activity of GAPDH protein (PMID 29886133)
- Rotenone results in increased expression of and results in increased activity of GPX1 protein (PMID 15904944)
